iNJ661: Biotin Metabolism
Organism: Mycobacterium tuberculosis H37Rv
6 reactions and 6 genes.

- ATP + CO2 + 7,8-Diaminononanoate <-> ADP + Dethiobiotin + 3 H+ + Phosphate in the cytosol. Dethiobiotin synthase (EC 6.3.3.3), encoded by bioD.
- Dethiobiotin + 2 Sulfur <-> Biotin + Hydrogen sulfide in the cytosol. Biotin synthase (EC 2.8.1.6), encoded by bioB.
- L-Cysteine + Dethiobiotin <-> L-Alanine + Biotin + 2 H+ in the cytosol. Biotin synthase (ala-L producing), encoded by bioB.
- L-Alanine + H+ + Pimeloyl-CoA <-> 8-Amino-7-oxononanoate + CO2 + CoA in the cytosol. 8-amino-7-oxononanoate synthase (EC 2.3.1.47), encoded by bioF1 or bioF2.
- 8-Amino-7-oxononanoate + S-Adenosyl-L-methionine <-> S-Adenosyl-4-methylthio-2-oxobutanoate + 7,8-Diaminononanoate in the cytosol. Adenosylmethionine-8-amino-7-oxononanoate transaminase (EC 2.6.1.62), encoded by bioA.
- ATP + Biotin + H+ -> Biotinyl 5 AMP + Diphosphate in the cytosol. Biotin acetyl CoA carboxylase ligase (EC 6.3.4.10, 6.2.1.11, 6.3.4.15, 6.3.4.11, 6.3.4.9), encoded by birA.